MNXR166923: RXN-1804.c

Reaction: sucrose (MNXM1104180) + 1(F)-beta-D-fructosylsucrose (MNXM6568) = beta-D-glucose (MNXM1364060) + 1,6-kestotetraose (MNXM13857)
Mass and charge balanced.
Compounds:
- sucrose (MNXM1104180; chebi:17992), C12H22O11, charge 0, SMILES OC[C@H]1O[C@@](CO)(O[C@H]2O[C@H](CO)[C@@H](O)[C@H](O)[C@H]2O)[C@@H](O)[C@@H]1O
- 1(F)-beta-D-fructosylsucrose (MNXM6568; chebi:16885), C18H32O16, charge 0, SMILES OC[C@H]1O[C@@](CO)(OC[C@@]2(O[C@H]3O[C@H](CO)[C@@H](O)[C@H](O)[C@H]3O)O[C@H](CO)[C@@H](O)[C@@H]2O)[C@@H](O)[C@@H]1O
- beta-D-glucose (MNXM1364060; chebi:15903), C6H12O6, charge 0, SMILES OC[C@H]1O[C@@H](O)[C@H](O)[C@@H](O)[C@@H]1O
- 1,6-kestotetraose (MNXM13857; chebi:64835), C24H42O21, charge 0, SMILES OC[C@H]1O[C@@](CO)(OC[C@H]2O[C@@](CO[C@]3(CO)O[C@H](CO)[C@@H](O)[C@@H]3O)(O[C@H]3O[C@H](CO)[C@@H](O)[C@H](O)[C@H]3O)[C@@H](O)[C@@H]2O)[C@@H](O)[C@@H]1O
EC numbers: 2.4.1.10 (levansucrase)

The same reaction in each source database:
- Rhea 33783: 1(F)-beta-D-fructosylsucrose + sucrose = 1,6-kestotetraose + beta-D-glucose
- ModelSEED rxn23739 (RXN-1804.c): Sucrose + 1F-beta-D-Fructosylsucrose = beta-D-Glucose + 1,6-kestotetraose
- ModelSEED rxn23740 (RXN-1804.e): Sucrose + 1F-beta-D-Fructosylsucrose = beta-D-Glucose + 1,6-kestotetraose
- ModelSEED rxn23741 (RXN-1804.v): Sucrose + 1F-beta-D-Fructosylsucrose = beta-D-Glucose + 1,6-kestotetraose
